Reaction: 5,6,7,8-tetrahydrobiopterin [side 1] = 5,6,7,8-tetrahydrobiopterin [side 2]
Mass and charge balanced. Transport between compartments.

The same reaction in each source database:
- BiGG: Tetrahydrobiopterin [model boundary] = Tetrahydrobiopterin [extracellular]
- BiGG: Tetrahydrobiopterin [model boundary] = Tetrahydrobiopterin [cytosol]
- BiGG: Tetrahydrobiopterin [extracellular] = Tetrahydrobiopterin [cytosol]
- BiGG: Tetrahydrobiopterin [mitochondrion] = Tetrahydrobiopterin [cytosol]

Names: Exchange of 5,6,7,8-Tetrahydrobiopterin; Sinkthbpt; Transport of 5,6,7,8-Tetrahydrobiopterin; THBP transport, mitochondria

Source identifiers: BiGG EX_thbpt_e, BiGG SK_thbpt_c, BiGG THBPTt, BiGG THBPt_m
MetaNetX MNXR157138
